# Precondylocarpine acetate
KEGG compound C22934

## Properties
  Formula: C23H27N2O4
  Exact mass: 395.1971
  Mol weight: 395.47

## Reactions
  Stemmadenine acetate + Oxygen <=> Precondylocarpine acetate + Hydrogen peroxide (R13344, EC 1.21.3.11)
  Dihydroprecondylocarpine acetate + NADP+ <=> Precondylocarpine acetate + NADPH + H+ (R13345, EC 1.3.1.128)
  Dehydrosecodine + Acetate + NADP+ <=> Precondylocarpine acetate + NADPH + H+ (R13445, EC 1.3.1.128)

## Pathways
  Indole alkaloid biosynthesis (map00901)
  Metabolic pathways (map01100)
  Biosynthesis of secondary metabolites (map01110)

## Modules
  Vinblastine biosynthesis, geissoschizine => vinblastine (M00965)

## Cross-references
  PubChem: 497620285
  PDB-CCD: ORZ[PDBj]
